Caption: Model depicting potential mechanisms leading to repression of type 1 pili in the wild-type parent and the ubiI mutant under aerobic and anoxic conditions. (Left) When oxygen is present, aerobic ubiquinone synthesis requires the UbiI enzyme for the optimal synthesis of ubiquinones and the generation of appropriate PMF to sustain transport across the inner membrane. Deletion of ubiI lowers the PMF and compromises ATP-dependent transport. This leads to reduced translocation of Fim components and negative feedback that turns the fimS promoter to the fim OFF orientation by the action of the dedicated Fim recombinases that results in lack of fim operon transcription. This mechanism would also explain the reduction in pilus expression in previously published TCA cycle mutants. The mechanism by which the reduction in PMF is transduced to the Fim recombinase machinery or genes is still unknown. (Right) Under anoxic conditions, aerobic ubiquinone synthesis by UbiI is dispensable, due to the use of menaquinones for anaerobic respiration or use of the fermentation pathway. Under these conditions, the PMF across the inner membrane is restored, restoring ATP-dependent transport and the elaboration of macromolecular structures on the bacterial surface. However, a yet unidentified mechanism senses the lack of oxygen (or the presence of a fermentation by-product?) and somehow transduces this information to the regulatory network that controls expression of type 1 pili. The result is decreased fim expression and thereby pili on the surface of the bacteria, independent of an adequate energy supply typically required for their assembly. Whether this occurs differently in the ubiI mutant remains unknown.
Paper: The UbiI (VisC) Aerobic Ubiquinone Synthase Is Required for Expression of Type 1 Pili, Biofilm Formation, and Pathogenesis in Uropathogenic Escherichia coli. Kyle A. Floyd, et al. J Bacteriol. 2016 Oct 1;198(19):2662-2672. PMC5019064, F6
Pathway figure: Model depicting potential mechanisms leading to repression of type 1 pili in the wild-type parent and the ubiI mutant under aerobic and anoxic conditions
